RFLNB (family with sequence similarity 101, member B)
Signalling relations curated in SPIKE. Organism: Homo sapiens.

Interacts with: TNFRSF10C (Y2H) [PMID 16169070, 17145710]; PPP1R16A (Y2H) [PMID 16169070, 17145710]; ZBTB16 (Y2H) [PMID 16169070]; KAT5 (Y2H) [PMID 16169070, 17145710]